Reaction: 2 beta-D-glucose (MNXM1364060) = gentobiose (MNXM18041) + H2O (WATER)
Not balanced or not checked.
Compounds:
- beta-D-glucose (MNXM1364060; chebi:15903), C6H12O6, charge 0, SMILES OC[C@H]1O[C@@H](O)[C@H](O)[C@@H](O)[C@@H]1O
- gentobiose (MNXM18041; seedM:cpd16211)
- H2O (WATER; mnx:WATER), H2O, charge 0, SMILES [H]O[H]

The same reaction in each source database:
- ModelSEED: H2O + gentobiose = 2 beta-D-Glucose

Names: beta-glucosidase A; rll_73

Source identifiers: ModelSEED rxn11215
MetaNetX MNXR136562
